# two-component system, OmpR family, response regulator NblR
KEGG ortholog K11332
Symbol: nblR

## Pathways
* Two-component system (map02020)

## Functional classification
* KEGG Orthology (KO) > Brite Hierarchies > Protein families: signaling and cellular processes > Two-component system
* Two-component system > OmpR family > NblS-NblR (photosynthesis)

## Cross-references
* COG: COG0745
* GO: 0000156

## References
* Schwarz R and Grossman AR. A response regulator of cyanobacteria integrates diverse environmental signals and is critical for survival under extreme conditions. Proc Natl Acad Sci U S A 95:11008-13 (1998) PMID:9724820
* Hsiao HY et al. Control of photosynthetic and high-light-responsive genes by the histidine kinase DspA: negative and positive regulation and interactions between signal transduction pathways. J Bacteriol 186:3882-8 (2004) doi:10.1128/JB.186.12.3882-3888.2004
